Organism: Homo sapiens

Regulation collected from pathway and interaction resources:
1. TRIM63 (E3 ubiquitin-protein ligase TRIM63) inhibits [this gene product] [HINT, Lit-BM-17, SIGNOR; PMID 18157088, 19240029]
2. Signalling regulators without a cited paper, each inhibits [this gene product]: PRKG1, PRKG2 [Wang]
3. AR (Androgen receptor) regulates transcription of [this gene product] [HTRIdb; PMID 20610535]
4. ELF4 (ETS-related transcription factor Elf-4) regulates transcription of [this gene product] [ORegAnno; PMID 15933209]
5. MEF2A (Myocyte-specific enhancer factor 2A) regulates transcription of [this gene product] [ORegAnno; PMID 8144655]
6. MEFV (Pyrin) regulates transcription of [this gene product] [ORegAnno; PMID 15933209]
7. NVL (Nuclear valosin-containing protein-like) regulates transcription of [this gene product] [ORegAnno, PAZAR; PMID 15933209]
8. TRIM28 (Transcription intermediary factor 1-beta) regulates transcription of [this gene product] [PAZAR; PMID 17542650]
9. Binding partners, no direction known: CCDC85B [HPRD, SPIKE; PMID 16189514]; PNMA1 [HuRI, IntAct; PMID 25416956, 32296183]; TNNC1 [BioGRID, HINT, HPRD, HuRI, IntAct, Lit-BM-17; PMID 12044157, 18092822, 15542288, 21988832, 32296183]; TNNT1 [HPRD, HuRI; PMID 8987992]; TNNT2 [HINT, HuRI; PMID 15542288]

Intercellular roles and location: intracellular

Target: TNNI1
Identifier: P19237
Protein name: Troponin I, slow skeletal muscle